Pathway figure: A Journey across Genomes Uncovers the Origin of Ubiquinone in Cyanobacteria
Paper: A Journey across Genomes Uncovers the Origin of Ubiquinone in Cyanobacteria. Mauro Degli Esposti. Genome Biol Evol. 2017 Nov;9(11):3039-3053. PMC5714133, F3
Text mining of the figure suggests these Homo sapiens genes: COQ9, COQ6, COQ7

Caption: —Scheme for the possible evolution of the biosynthetic pathways of Q. The flow scheme illustrates the hypothetical evolution of the pathways of Q biosynthesis presented in this work: a (in gray box on the left), c (top), and m (bottom), all originating from the ancestral pathway of PQ biosynthesis in cyanobacteria (). The scheme includes only the enzymes for Q biosynthesis that vary in presence and combination within the genome of proteobacterial taxa; their symbols are presented in the boxed caption at the bottom of the illustration. UbiA is implied to be present in all combinations for its crucial function (see and ), whereas UbiB and UbiJ are not considered because their role in Q biosynthesis is not essential and partially unknown (; ). Gene loss and acquisition is represented by a red thin arrow and thin black line, respectively. A dark gray square indicates the absence of a gene in the combination of enzymes deduced from genomic information. The dashed arrows in the middle indicate a minor alternative route (or intermediate) in pathway c that seems to be present only in deep branching gamma proteobacteria such as Salinisphaera (). A genus or species characteristic for each combination of Q biosynthesis enzymes is indicated at the bottom of each set of symbols (cf. and ). Acquisition of other CoQ genes specific to mitochondria () is not represented at the end of pathway m, bottom right of the scheme. Q in gray circle indicates anaerobically synthesized ubiquinone (pathway a, within the gray square), whereas aerobically synthesized Q is represented as in figure 1. RQ in red circle indicates the Q derivative rhodoquinone that is found in Rhodosprillum and very few other proteobacteria such as Rhodoferax, as well as in anaerobically adapted mitochondria of invertebrates (; ; ). α GWF2, alphaproteobacterium GWF2_58_20 ().
